DBNL (Homo sapiens): relations recorded in Comparative Toxicogenomics Database
This database curates links between chemicals and genes. Its gene-to-gene pairs are inferred by rule, often only because both genes are linked to the same chemical, so the cited papers may not show a direct effect.

DBNL has its expression controlled by FGF2 [PMID 37664457].
DBNL has its state changed by ABCC1 [PMID 12018890, 15637062, 23052202]; AQP9 [PMID 15336539, 15637062, 16968895, 19100828, 23563754, 25953102]; CSF3 [PMID 15637062, 22940758]; OGA; SLC2A1 [PMID 15637062, 17064664].
DBNL is affected by 2,2',4,4'-Tetrabromodiphenyl ether [PMID 31675489]; 3,3',5,5'-tetrabromobisphenol A [PMID 31675489]; 4,4'-sulfonyldiphenol [PMID 34186270]; Arsenic Trioxide [PMID 15637062]; Copper [PMID 31162603]; FR900359 [PMID 37730182]; acrylamide [PMID 32763439]; aristolochic acid A [PMID 33212167]; atrazine [PMID 22378314]; benzo[a]pyrene [PMID 27901495]; bisphenol A [PMID 34186270, 37567409]; caffeine [PMID 35688186]; ceric oxide [PMID 24821434]; chelator [PMID 31162603]; cisplatin [PMID 19561079]; cobalt dichloride [PMID 19320972]; coumarin [PMID 35688186]; crocidolite asbestos [PMID 17331233]; decabromodiphenyl ether [PMID 31675489]; diuron [PMID 35967413]; enzyme inhibitor [PMID 23301498]; hexadecanoic acid [PMID 28073184]; ivermectin [PMID 32959892]; lead(0) [PMID 28903495]; nickel atom [PMID 24768652, 25583101].
DBNL is affected by ozone [PMID 35430440]; thapsigargin [PMID 22378314]; tunicamycin [PMID 22378314, 29453283]; urethane [PMID 28818685]; valproic acid [PMID 25979313].